MetaCyc pathway: 2,5-xylenol and 3,5-xylenol degradation

13 reactions in ModelSEED biochemistry, ordered through shared intermediates.

1. rxn02749 | (R)-2-Methylmalate hydro-lyase | D-Citramalate <=> H2O + Citraconate | EC 4.2.1.35; dG'0 2.8 +/- 0.0 kcal/mol (openTECR)
2. rxn43072 | unnamed reaction | NADH + O2 + H+ + 3,5-dimethylphenol => H2O + NAD + 3-(hydroxymethyl)-5-methylphenol
3. rxn41268 | unnamed reaction | NAD + 3-(hydroxymethyl)-5-methylphenol <=> NADH + H+ + 3-hydroxy-5-methylbenzaldehyde | dG'0 6.9 +/- 0.3 kcal/mol (eQuilibrator)
4. rxn45013 | unnamed reaction | H2O + NADP + 3-hydroxy-5-methylbenzaldehyde => NADPH + 2 H+ + 3-hydroxy-5-methyl-benzoate | dG'0 -8.6 +/- 0.4 kcal/mol (eQuilibrator)
5. rxn42426 | unnamed reaction | NADH + O2 + H+ + 3-hydroxy-5-methyl-benzoate => H2O + NAD + 3-methylgentisate
6. rxn48138 | unnamed reaction | O2 + 3-methylgentisate => H+ + (2E)-2-methyl-4,6-dioxohept-2-enedioate
7. rxn47240 | unnamed reaction | H2O + (2E)-2-methyl-4,6-dioxohept-2-enedioate => Pyruvate + H+ + Citraconate
8. rxn44202 | unnamed reaction | NADH + O2 + H+ + 2,5-dimethylphenol => H2O + NAD + 5-(hydroxymethyl)-2-methylphenol
9. rxn47804 | unnamed reaction | NAD + 5-(hydroxymethyl)-2-methylphenol <=> NADH + H+ + 3-hydroxy-4-methylbenzaldehyde | dG'0 6.9 +/- 0.3 kcal/mol (eQuilibrator)
10. rxn43096 | unnamed reaction | H2O + NADP + 3-hydroxy-4-methylbenzaldehyde => NADPH + 2 H+ + 3-hydroxy-4-methyl-benzoate | dG'0 -8.6 +/- 0.4 kcal/mol (eQuilibrator)
11. rxn41252 | unnamed reaction | NADH + O2 + H+ + 3-hydroxy-4-methyl-benzoate => H2O + NAD + 4-methylgentisate | EC 1.14.13.24
12. rxn45505 | unnamed reaction | O2 + 4-methylgentisate => H+ + (2E)-3-methyl-4,6-dioxohept-2-enedioate
13. rxn47552 | unnamed reaction | H2O + (2E)-3-methyl-4,6-dioxohept-2-enedioate => Pyruvate + H+ + Citraconate

Classes: Aromatic Compound Degradation; Degradation/Utilization/Assimilation